Kinetic measurements of one enzymatic reaction
Bacteroides ovatus: beta-glucosidase (EC 3.2.1.21), BACOVA_02644 (A7LXS8). Source: A discrete genetic locus confers xyloglucan metabolism in select human gut Bacteroidetes (PMID 24463512).
  forward direction; rate law Michaelis-Menten; recombinant; pH 7.6, 37 °C; kcat/Km(Cellotetraose) 2.13e+04 M^-1 s^-1, kcat 65 ± 3.81 s^-1, Km(Cellotetraose) 0.00249 ± 0.00042 M, concentration(Cellotetraose) 0 to 0.01 M, concentration(unknown compound) 2e-07 to 2e-06 M
Bacteroides ovatus: beta-glucosidase (EC 3.2.1.21), BACOVA_02659 (A7LXU3). Source: A discrete genetic locus confers xyloglucan metabolism in select human gut Bacteroidetes (PMID 24463512).
  forward direction; rate law Michaelis-Menten; recombinant; pH 7.6, 37 °C; concentration(unknown compound) 2e-07 to 2e-06 M, concentration(Cellotetraose) 0 to 0.016 M, kcat/Km(Cellotetraose) 1.73e+04 M^-1 s^-1, Km(Cellotetraose) 0.00023 ± 6e-05 M, kcat 3.39 ± 0.31 s^-1
Candida albicans: glucan 1,3-beta-glucosidase (EC 3.2.1.58), XOG1 (P29717). Source: Hydrolase and transferase activities of the beta-1,3-exoglucanase of Candida albicans (PMID 10469155).
  forward direction; rate law Michaelis-Menten; pH 5.6, 30 °C; kcat/Km(Cellotetraose) 15 M^-1 s^-1, concentration(Cellotetraose) 0.0002 to 0.008 M, Km(Cellotetraose) 0.0094 M, kcat 0.14 s^-1
Hordeum vulgare: beta-mannosidase (EC 3.2.1.25), B5A496. Source: Rice family GH1 glycoside hydrolases with beta-D-glucosidase and beta-D-mannosidase activities (PMID 19766588).
  forward direction; tissue germ; rate law Michaelis-Menten; recombinant; pH 4, 30 °C; kcat/Km(Cellotetraose) 9300 ± 500 M^-1 s^-1, Km(Cellotetraose) 0.00103 ± 2e-05 M, concentration(Cellotetraose) 0.0001 to 0.09 M, concentration(unknown compound) 2e-08 to 1e-07 M, kcat 9.6 ± 0.4 s^-1
Hordeum vulgare: glucan 1,4-beta-glucosidase (EC 3.2.1.74), Q42835. Source: Substrate binding and catalytic mechanism of a barley beta-D-Glucosidase/(1,4)-beta-D-glucan exohydrolase (PMID 9556600).
  forward direction; tissue seedling; rate law Michaelis-Menten; pH 5, 37 °C; kcat 8.88 ± 0.58 s^-1, kcat/Km(Cellotetraose) 9980 ± 80 M^-1 s^-1, Km(Cellotetraose) 0.00089 ± 5e-05 M
Oryza sativa: beta-glucosidase (EC 3.2.1.21), BGLU26 (A3BMZ5). Source: Rice family GH1 glycoside hydrolases with beta-D-glucosidase and beta-D-mannosidase activities (PMID 19766588).
  forward direction; tissue seedling; rate law Michaelis-Menten; recombinant; pH 4.5, 40 °C; concentration(Cellotetraose) 0.0001 to 0.09 M, kcat 0.97 ± 0.02 s^-1, concentration(unknown compound) 2e-08 to 1e-07 M, Km(Cellotetraose) 9e-05 ± 1e-05 M, kcat/Km(Cellotetraose) 1.09e+04 ± 400 M^-1 s^-1
Oryza sativa: beta-glucosidase (EC 3.2.1.21), BGLU7 (Q75I93). Source: Beta-glucosidase, exo-beta-glucanase and pyridoxine transglucosylase activities of rice BGlu1 (PMID 14692878).
  forward direction; rate law Michaelis-Menten; recombinant; pH 5, 30 °C; Km(Cellotetraose) 0.00028 ± 1e-05 M, kcat 17.34 ± 0.63 s^-1, kcat/Km(Cellotetraose) 6.11e+04 ± 400 M^-1 s^-1
Oryza sativa: beta-glucosidase (EC 3.2.1.21), BGLU8 (Q75I94). Source: Rice family GH1 glycoside hydrolases with beta-D-glucosidase and beta-D-mannosidase activities (PMID 19766588).
  forward direction; tissue seedling; rate law Michaelis-Menten; recombinant; pH 5, 30 °C; Km(Cellotetraose) 0.00025 ± 1e-05 M, concentration(unknown compound) 2e-08 to 1e-07 M, concentration(Cellotetraose) 0.0001 to 0.09 M, kcat/Km(Cellotetraose) 6.5e+04 ± 2000 M^-1 s^-1, kcat 16.1 ± 0.1 s^-1
Thermotoga neapolitana: glucan 1,4-beta-glucosidase (EC 3.2.1.74), gghA (B9K7M5). Source: Cloning and characterization of the glucooligosaccharide catabolic pathway beta-glucan glucohydrolase and cellobiose phosphorylase in the marine hyperthermophile Thermotoga neapolitana (PMID 10960102).
  forward direction; rate law Michaelis-Menten; recombinant; pH 7.2, 75 °C; kcat 333.7 s^-1, concentration(Cellotetraose) 0.002 to 0.04 M, Km(Cellotetraose) 0.00215 M, kcat/Km(Cellotetraose) 1.552e+05 M^-1 s^-1

Reaction: H2O + Cellotetraose <-> D-Glucose + Cellotriose (SABIO-RK)